Increased ACE2 expression
Key event 1948, AOP-Wiki

Level of organisation: Molecular

Part of:
- SARS-CoV-2 spike protein binding to ACE2 receptors expressed on pericytes leads to endothelial cell dysfunction, microvascular injury and myocardial infarction. (AOP 426, as key event)